Possible Homo sapiens genes, matched automatically to the figure's text: CGA, AGA, TG, ADIPOQ, ATP1A1, PDIA4, TSHR, GPX3, TTR, EEF2K, EEF2, SIRT1, ALB

Caption: Pathway analysis. (A) Venn diagram that identifies the number of pathways co-enriched by significantly altered proteins and metabolites in both the CGA vs. control and CGA vs. AGA comparisons. Pathways commonly regulated in both comparative groups are listed. (B) Protein and metabolite regulatory alterations within the core pathways: thyroid hormone synthesis, AMPK signaling pathway, and taurine and hypotaurine metabolism
Paper: Multi-Omics Mechanism of Chronic Gout Arthritis and Discovery of the Thyroid Hormone–AMPK–Taurine Metabolic Axis. Guizhen Zhu, et al. Cells. 2026 Jan;15(1). PMC12785424, F5
Pathway figure: Pathway analysis
